Enzyme: PRTN3
Organism: Homo sapiens
Modification: cleavage
Protein name: Myeloblastin

Substrates and sites (the sources may list a subunit or partner of the modifying enzyme):
F2R: Ala36 [SIGNOR; PMID 10978167]; Pro48 [SIGNOR; PMID 10978167]; Pro54 [SIGNOR; PMID 10978167]; Val72 [SIGNOR; PMID 10978167]; Ala92 [SIGNOR; PMID 10978167]
F2RL1: Val48 [SIGNOR; PMID 10978167]; Val55 [SIGNOR; PMID 10978167]; Thr57 [SIGNOR; PMID 10978167]; Val61 [SIGNOR; PMID 10978167]; Asp62 [SIGNOR; PMID 10978167]; Lys72 [SIGNOR; PMID 10978167]; Thr74 [SIGNOR; PMID 10978167]; Thr75 [SIGNOR; PMID 10978167]; Val76 [SIGNOR; PMID 10978167]